EC 3.4.24.39: deuterolysin

Reaction catalysed:
- Preferential cleavage of bonds with hydrophobic residues in P1'. Also 3-Asn-|-Gln-4 and 8-Gly-|-Ser-9 bonds in insulin B chain
Other names: acid metalloproteinase; microbial neutral proteinase II; Penicillium roqueforti protease II
Comments:
- Proteolytic activity found in Penicillium roqueforti, P.caseicolum, Aspergillus sojae and A.oryzae.
- Optimum pH of 5 for digesting various proteins.
- Strong action on protamine and histones.
- Insensitive to phosphoramidon.
- A distinct A.sojae endopeptidase is larger and has neutral pH optimum.
- Belongs to peptidase family M35.
- Formerly EC 3.4.24.4.
Class: Hydrolases (EC 3.-.-.-) > Acting on peptide bonds (peptidases) (EC 3.4.-.-) > Metalloendopeptidases (EC 3.4.24.-)
Cofactors recorded on its proteins: Zn(2+) (60)

Swiss-Prot proteins (60 in 28 organisms):
- Ajellomyces dermatitidis (strain ER-3 / ATCC MYA-2586) (Blastomyces dermatitidis): BDCG_00922 (C5G8P3)
- Arthroderma otae (strain ATCC MYA-4605 / CBS 113480) (Microsporum canis): MCYG_05201 (C5FR79), MCYG_00239 (C5FCA7), MCYG_04257 (C5FPC2), MCYG_07155 (C5FWQ2), MCYG_01991 (C5FIT1)
- Aspergillus clavatus (strain ATCC 1007 / CBS 513.65 / DSM 816 / NCTC 3887 / NRRL 1 / QM 1276 / 107): ACLA_052720 (A1CIU4)
- Aspergillus fischeri (strain ATCC 1020 / DSM 3700 / CBS 544.65 / FGSC A1164 / JCM 1740 / NRRL 181 / WB 181) (Neosartorya fischeri): NFIA_031120 (A1DA48), NFIA_102630 (A1CVX6)
- Aspergillus flavus: mep20 (P46073)
- Aspergillus flavus (strain ATCC 200026 / FGSC A1120 / IAM 13836 / NRRL 3357 / JCM 12722 / SRRC 167): AFLA_065450 (B8NJB2), AFLA_119780 (B8NWE1)
- Aspergillus fumigatus (Neosartorya fumigata): mep20 (Q09016)
- Aspergillus fumigatus (strain ATCC MYA-4609 / CBS 101355 / FGSC A1100 / Af293) (Neosartorya fumigata): AFUA_4G13750 (Q4WQR6), AFUA_4G02700 (Q4WA45)
- Aspergillus fumigatus (strain CBS 144.89 / FGSC A1163 / CEA10) (Neosartorya fumigata): AFUB_100460 (B0YEV0), AFUB_070680 (B0Y4X9)
- Aspergillus nidulans (strain FGSC A4 / ATCC 38163 / CBS 112.46 / NRRL 194 / M139) (Emericella nidulans): AN7962 (Q5AUR8), AN3393 (Q5B7T7)
- Aspergillus oryzae (strain ATCC 42149 / RIB 40) (Yellow koji mold): AO090001000135 (Q2UP30), AO090010000493 (P46076)
- Aspergillus terreus (strain NIH 2624 / FGSC A1156): ATEG_04941 (Q0CMZ3)
- Blastomyces gilchristii (strain SLH14081) (Blastomyces dermatitidis): BDBG_03102 (C5JKQ0), BDBG_02110 (C5JHY1)
- Botrytis cinerea (strain B05.10) (Noble rot fungus) (Botryotinia fuckeliana): BC1G_10098 (A6SBW7)
- Coccidioides posadasii (strain C735) (Valley fever fungus): MEP2 (C5PE62), MEP3 (C5P507), MEP4 (C5PIJ9), MEP5 (C5NZY5), MEP6 (C5PE18), MEP7 (C5P3T4), MEP8 (C5NZL6)
- Colletotrichum graminicola (strain M1.001 / M2 / FGSC 10212) (Maize anthracnose fungus) (Glomerella graminicola): GLRG_10315 (E3QWD3)
- Nannizzia gypsea (strain ATCC MYA-4604 / CBS 118893) (Arthroderma gypseum): MGYG_04094 (E4UUX3), MGYG_00813 (E5R1Z3), MGYG_02351 (E4UR63), MGYG_03465 (E4US45), MGYG_06241 (E4UYQ9)
- Paracoccidioides brasiliensis (strain Pb03): PABG_02362 (C0S3U8)
- Paracoccidioides brasiliensis (strain Pb18): PADG_00776 (C1G1N6)
- Parastagonospora nodorum (strain SN15 / ATCC MYA-4574 / FGSC 10173) (Glume blotch fungus) (Phaeosphaeria nodorum): SNOG_10522 (Q0UCJ2), SNOG_02177 (Q0V1D7)
- Penicillium citrinum: plnC (P47189)
- Pyricularia oryzae (strain 70-15 / ATCC MYA-4617 / FGSC 8958) (Rice blast fungus) (Magnaporthe oryzae): MGCH7_ch7g157 (Q2KH28)
- Sclerotinia sclerotiorum (strain ATCC 18683 / 1980 / Ss-1) (White mold) (Whetzelinia sclerotiorum): SS1G_13741 (A7F811)
- Trichophyton mentagrophytes (strain ATCC MYA-4681 / CBS 112371) (Arthroderma benhamiae): ARB_05817 (D4ANL2), ARB_04769 (D4AM79), ARB_03949 (D4B639), ARB_00849 (D4AXC1), ARB_04336 (D4AJ87)
- Trichophyton rubrum (Athlete's foot fungus) (Epidermophyton rubrum): NpII-A (C0IPP1), NpII-B (C0IPP2)
- Trichophyton verrucosum (strain HKI 0517): TRV_05367 (D4DE03), TRV_06370 (D4DGR5), TRV_02539 (D4D616), TRV_03208 (D4D7X4)
- Uncinocarpus reesii (strain UAMH 1704) (Gymnoascus siglerae): UREG_03761 (C4JLQ3), UREG_02006 (C4JK49), UREG_01255 (C4JH04)
- Verticillium dahliae (strain VdLs.17 / ATCC MYA-4575 / FGSC 10137) (Verticillium wilt): M35-1 (G2WRE6)
